CBX3: pathway-derived functional interactions
Reactome functional interaction network. Organism: Homo sapiens.

- CBX3 acts on [activation] CCNH, CDK7, ERCC2, ERCC3, GTF2H1, GTF2H2, GTF2H3, GTF2H4, GTF2H5, MNAT1, POLR1A, POLR1B, POLR1C, POLR1D, POLR1E, POLR1F, POLR1G, POLR1H, POLR2E, POLR2F, POLR2H, POLR2K, POLR2L, TAF1A, TAF1B, TAF1C, TAF1D, TBP, UBTF.
- CBX3 is acted on by [expression control] BCL3, E2F1, GTF2B, SMARCA4, SMARCB1.
- CBX3 is functionally linked, without direction, to [same complex, shared input] E2F6, EHMT1, EHMT2, H3-3A, H3C1, H3C15, H4C1, L3MBTL2, MAX, MGA, PCGF6, RING1, RNF2, TFDP1, YAF2.